Reaction: NAD+ + H2O + Hydroxypyruvaldehyde <-> NADH + H+ + 3-Hydroxypyruvate (SABIO-RK)
MetaNetX Reaction: MNXR129347

Ovis aries: 2-oxoaldehyde dehydrogenase (NAD+) (EC 1.2.1.23). Source: Alpha-keto aldehyde dehydrogenase, an enzyme that catalyzes the enzymic oxidation of methylglyoxal to pyruvate (PMID 4383524).
  - H2O + Hydroxypyruvaldehyde + NAD+ => 3-Hydroxypyruvate + H+ + NADH; tissue liver; rate law Michaelis-Menten; pH 8.5, 30 °C; concentration(unknown compound) 0.1 mg/ml, concentration(NAD+) 0.00054 M, Vmax 2.667e-06 mol s^-1 g^-1, concentration(Hydroxypyruvaldehyde) 0.0008 to 0.004 M, Km(Hydroxypyruvaldehyde) 0.0013 M